mercury nitrate
Homo sapiens, Comparative Toxicogenomics Database, MeSH C029948

Interactions in context:
- [Gold Sodium Thiomalate co-treated with mercury nitrate analog] results in increased expression of IL10 protein (PMID 11824965)
- [Gold Sodium Thiomalate co-treated with mercury nitrate analog] results in increased expression of IL6 protein (PMID 11824965)
